A compound

[Properties]
- Formula: C10H7NO2
- Exact mass: 173.0477
- Mol weight: 173.17

[Reactions]
- this compound + Acceptor + H2O <=> 4-Hydroxy-2-quinolinecarboxylic acid + Reduced acceptor (R03687, EC 1.3.99.18)

The compound described above: 2-Quinolinecarboxylic acid
KEGG compound C06325
Also called: Quinaldinic acid; Quinaldic acid; 2-Quinolinecarboxylate; Quinaldate

[Cross-references]
- CAS: 93-10-7
- PubChem: 8561
- ChEBI: 18386
- PDB-CCD: QNC[PDBj]
- J-GLOBAL: J4.668J
